A compound

Properties:
Formula: C7H14N2O4
Exact mass: 190.0954
Mol weight: 190.20

Reactions:
N6-Acetyl-LL-2,6-diaminoheptanedioate + H2O <=> Acetate + this compound (R02733, EC 3.5.1.47)
N-Succinyl-LL-2,6-diaminoheptanedioate + H2O <=> Succinate + this compound (R02734, EC 3.5.1.18)
this compound <=> meso-2,6-Diaminoheptanedioate (R02735, EC 5.1.1.7)
this compound + 2-Oxoglutarate <=> 2,3,4,5-Tetrahydrodipicolinate + L-Glutamate + H2O (R07613, EC 2.6.1.83)

Pathways:
Lysine biosynthesis (map00300)
D-Amino acid metabolism (map00470)
Metabolic pathways (map01100)
Biosynthesis of secondary metabolites (map01110)
Microbial metabolism in diverse environments (map01120)
Biosynthesis of amino acids (map01230)

Modules:
Lysine biosynthesis, succinyl-DAP pathway, aspartate => lysine (M00016)
Lysine biosynthesis, acetyl-DAP pathway, aspartate => lysine (M00525)
Lysine biosynthesis, DAP aminotransferase pathway, aspartate => lysine (M00527)

Classification:
Lipids > FA  Fatty acyls > FA01 Fatty Acids and Conjugates > FA0117 Dicarboxylic acids

Name of this compound: LL-2,6-Diaminoheptanedioate
KEGG compound C00666
Also called: LL-2,6-Diaminopimelate; LL-2,6-Diaminopimelic acid; (2S,6S)-2,6-Diaminoheptanedioic acid

Cross-references:
PubChem: 3935
ChEBI: 16026 47031
LIPIDMAPS: LMFA01170102
KNApSAcK: C00007596
J-GLOBAL: J81.742B
